3-(7-trifluoromethyl-5-(2-trifluoromethylphenyl)-1H-benzimidazol-2-yl)-1-oxa-2-azaspiro(4.5)dec-2-ene
Canis lupus familiaris, Comparative Toxicogenomics Database, MeSH C562242

Interactions in context:
- 3-(7-trifluoromethyl-5-(2-trifluoromethylphenyl)-1H-benzimidazol-2-yl)-1-oxa-2-azaspiro(4.5)dec-2-ene binds to and results in decreased activity of TRPM8 protein (PMID 21128593)
